Pathway: L-arginine biosynthesis
Organism: Xylella fastidiosa (strain 9a5c)

Class: Amino-acid biosynthesis

Member: N-acetylornithine carbamoyltransferase, gene argF' (XF_0998), UniProt Q9PEN0, EC 2.1.3.9
  N(2)-acetyl-L-ornithine + carbamoyl phosphate => N(2)-acetyl-L-citrulline + phosphate + H(+) [RHEA:18609]
  Regulation: Carboxylation at Lys-302 increases the catalytic activity of the enzyme.
  Location: Cytoplasm
  Evidence for the pathway: by similarity

Sub-pathway: N(2)-acetyl-L-ornithine from L-glutamate
Step 2 of 4: Acetylglutamate kinase, gene argB (XF_1001), UniProt Q9PEM7, EC 2.7.2.8
  N-acetyl-L-glutamate + ATP = N-acetyl-L-glutamyl 5-phosphate + ADP [RHEA:14629]
  Location: Cytoplasm
Step 3 of 4: N-acetyl-gamma-glutamyl-phosphate reductase, gene argC (XF_1002), UniProt Q9PEM6, EC 1.2.1.38
  N-acetyl-L-glutamate 5-semialdehyde + phosphate + NADP(+) = N-acetyl-L-glutamyl 5-phosphate + NADPH + H(+) [RHEA:21588]
  Location: Cytoplasm
  Function: Catalyzes the NADPH-dependent reduction of N-acetyl-5-glutamyl phosphate to yield N-acetyl-L-glutamate 5-semialdehyde.
  Evidence for the pathway: by sequence model
Step 4 of 4: Acetylornithine aminotransferase, gene argD (XF_1427), UniProt Q9PDF2, EC 2.6.1.11
  N(2)-acetyl-L-ornithine + 2-oxoglutarate = N-acetyl-L-glutamate 5-semialdehyde + L-glutamate [RHEA:18049]
  Cofactors: pyridoxal 5'-phosphate
  Location: Cytoplasm
  Evidence for the pathway: by sequence model

Sub-pathway: carbamoyl phosphate from bicarbonate
Step 1 of 1: Carbamoyl phosphate synthase small chain, gene carA (XF_1106), UniProt Q9PEC2, EC 6.3.5.5
  hydrogencarbonate + L-glutamine + 2 ATP + H2O = carbamoyl phosphate + L-glutamate + 2 ADP + phosphate + 2 H(+) [RHEA:18633]
  L-glutamine + H2O = L-glutamate + NH4(+) [RHEA:15889]
  Evidence for the pathway: by sequence model
Step 1 of 1: Carbamoyl phosphate synthase large chain, gene carB (XF_1107), UniProt Q9PEC1, EC 6.3.4.16, 6.3.5.5
  hydrogencarbonate + L-glutamine + 2 ATP + H2O = carbamoyl phosphate + L-glutamate + 2 ADP + phosphate + 2 H(+) [RHEA:18633]
  hydrogencarbonate + NH4(+) + 2 ATP = carbamoyl phosphate + 2 ADP + phosphate + 2 H(+) [RHEA:18029]
  Cofactors: Mg(2+), Mn(2+)
  Evidence for the pathway: by sequence model

Sub-pathway: L-arginine from L-ornithine and carbamoyl phosphate
Step 2 of 3: Argininosuccinate synthase, gene argG (XF_0999), UniProt Q9PEM9, EC 6.3.4.5
  L-citrulline + L-aspartate + ATP = 2-(N(omega)-L-arginino)succinate + AMP + diphosphate + H(+) [RHEA:10932]
  Location: Cytoplasm
  Evidence for the pathway: by sequence model
Step 3 of 3: Argininosuccinate lyase, gene argH (XF_1003), UniProt Q9PEM5, EC 4.3.2.1
  2-(N(omega)-L-arginino)succinate = fumarate + L-arginine [RHEA:24020]
  Location: Cytoplasm
  Evidence for the pathway: by sequence model
